L-arginyl-4-hydroxy-5-phosphonopentanoate (cpd34036) in ModelSEED biochemistry

formula C11H24N5O7P, charge 0, mass 369.314; SMILES NC(=[NH2+])NCCC[C@H]([NH3+])C(=O)NC(CC(O)CP(=O)([O-])O)C(=O)[O-]; InChIKey DHTSVOVYDYLGHK-WTIBDHCWSA-N

MetaCyc CPD-16795

Formed in:
- ATP + L-Arginine + 2-amino-4-hydroxy-5-phosphonopentanoate <=> ADP + Phosphate + H+ + L-arginyl-4-hydroxy-5-phosphonopentanoate (rxn42168)
Consumed in:
- ATP + L-Valine + L-arginyl-4-hydroxy-5-phosphonopentanoate <=> ADP + Phosphate + H+ + L-valyl-L-arginyl-4-hydroxy-5-phosphonopentanoate (rxn44025)